EC 3.5.5.5: Arylacetonitrilase (BRENDA) (part 1 of 4)
Reaction: 4-Chlorophenylacetonitrile + 2 H2O = 4-chlorophenylacetate + NH3
Class: Hydrolases > Acting on carbon-nitrogen bonds, other than peptide bonds > In nitriles
Synonyms: Arylacetonitrilase, arylacetonitrile-hydrolyzing nitrilase, arylacetonitrile-specific nitrilase, blr3397, enantioselective arylacetonitrilase, GPnor51, NIT, NitA, NitP, nitrilase, Nitrilase, arylaceto-
KEGG pathways: Aminobenzoate degradation; Microbial metabolism in diverse environments; Nitrogen metabolism; Tryptophan metabolism
MetaCyc pathways: acrylonitrile degradation II; indole glucosinolate activation (herbivore attack); indole-3-acetate biosynthesis II; indole-3-acetate biosynthesis V (bacteria and fungi)
BRENDA pathways: degradation of aromatic, nitrogen containing compounds

Protein in Alcaligenes faecalis: JM3 [Mauger 1990, Nagasawa 1990]; studied in [Thuku 2009, Liu 2011, Thakur 2018]; strain ECU0401 [He 2010]; subsp. faecalis [Detzel 2011]
Reaction and mechanism in Alcaligenes faecalis: 4-chlorophenylacetonitrile + 2 H2O = 4-chlorophenylacetate + NH3 (reaction mechanism, overview) [Liu 2011]
Natural substrates and products in Alcaligenes faecalis: Arylacetonitrile + H2O -> ? (pathway in nitrile catabolism, inducible enzyme) [Mauger 1990, Nagasawa 1990]; 2-chloromandelonitrile + H2O -> ? [He 2010]; 3,4-dimethoxyphenylacetonitrile + H2O -> ? [He 2010]; mandelonitrile + 2 H2O -> mandelic acid + NH3 [He 2010]; phenylacetonitrile + H2O -> ? [He 2010]; mandelonitrile + 2 H2O -> mandelate + NH3 [Liu 2011]
Substrates and products in Alcaligenes faecalis: 2-thiopheneacetonitrile + H2O -> 2-thiopheneacetic acid + NH3 [Mauger 1990]; 3-indoleacetonitrile + H2O -> 3-indoleacetic acid + NH3 [Mauger 1990]; 3-phenylpropionitrile + H2O -> 3-phenylpropionic acid + NH3 [Mauger 1990]; 3-pyridineacetonitrile + H2O -> ? [Mauger 1990]; 3-thiopheneacetonitrile + H2O -> 3-thiopheneacetic acid + NH3 [Mauger 1990]; 4-aminobenzylcyanide + H2O -> 4-aminophenylacetic acid + NH3 [Mauger 1990]; 4-chlorobenzylcyanide + H2O -> 4-chlorophenylacetic acid + NH3 [Mauger 1990]; 4-fluorobenzylcyanide + H2O -> 4-fluorophenylacetic acid + NH3 [Mauger 1990]; 4-nitrobenzylcyanide + H2O -> 4-nitrophenylacetate + NH3 [Mauger 1990]; acrylonitrile + H2O -> propenoic acid + NH3 [Mauger 1990]; benzylcyanide + H2O -> phenylacetic acid + NH3 [Mauger 1990]; m-tolylacetonitrile + H2O -> m-tolylacetic acid + NH3 [Mauger 1990]; mandelonitrile + 2 H2O -> mandelic acid + NH3 [Mauger 1990]; o-tolylacetonitrile + H2O -> o-tolylacetic acid + NH3 [Mauger 1990]; 1-cyclohexenylacetonitrile + H2O -> 1-cyclohexenylacetate + NH3 (at 3.3% the rate of 4-chlorobenzylcyanide hydrolysis) [Nagasawa 1990]; 2,4-dichlorobenzylcyanide + H2O -> 2,4-dichlorophenylacetic acid + NH3 (at 6.5% the rate of 4-chlorobenzylcyanide hydrolysis) [Nagasawa 1990]; 2-chlorobenzylcyanide + H2O -> 2-chlorophenylacetic acid + NH3 (at 6% the rate of 4-chlorobenzylcyanide hydrolysis) [Nagasawa 1990]; 2-methoxybenzylcyanide + H2O -> 2-methoxyphenylacetic acid + NH3 (at 2% the rate of 4-chlorobenzylcyanide hydrolysis) [Nagasawa 1990]; 2-thiopheneacetonitrile + H2O -> 2-thiopheneacetic acid + NH3 (ir, at 90% the rate of 4-chlorobenzylcyanide hydrolysis; product: not via thiopheneacetamide) [Nagasawa 1990]; 3,4-(methylenedioxy)phenylacetonitrile + H2O -> 3,4-(methylendioxy)phenylacetic acid + NH3 (at 65% the rate of 4-chlorobenzylcyanide hydrolysis) [Nagasawa 1990]; 3,4-dichlorobenzylcyanide + H2O -> 3,4-dichlorophenylacetic acid + NH3 (at 14% the rate of 4-chlorobenzylcyanide hydrolysis) [Nagasawa 1990]; 3-chlorobenzylcyanide + H2O -> 3-chlorophenylacetic acid + NH3 (at 43% the rate of 4-chlorobenzylcyanide hydrolysis) [Nagasawa 1990]; 3-indoleacetonitrile + H2O -> 3-indoleacetic acid + NH3 (at 9% the rate of 4-chlorobenzylcyanide hydrolysis) [Nagasawa 1990]; 3-phenylpropionitrile + H2O -> 3-phenylpropionic acid + NH3 (at 26% the rate of 4-chlorobenzylcyanide hydrolysis) [Nagasawa 1990]; 3-pyridineacetonitrile + H2O -> ? (at 77% the rate of 4-chlorobenzylcyanide hydrolysis) [Nagasawa 1990]
Substrates and products in Alcaligenes faecalis: 3-thiopheneacetonitrile + H2O -> 3-thiopheneacetic acid + NH3 (at 24% the rate of 4-chlorobenzylcyanide hydrolysis) [Nagasawa 1990]; 4-aminobenzylcyanide + H2O -> 4-aminophenylacetic acid + NH3 (at 44% the rate of 4-chlorobenzylcyanide hydrolysis) [Nagasawa 1990]; 4-bromobenzylcyanide + H2O -> ? (at 26% the rate of 4-chlorobenzylcyanide hydrolysis) [Nagasawa 1990]; 4-chlorobenzylcyanide + H2O -> 4-chlorophenylacetic acid + NH3 (i.e. p-chlorophenylacetonitrile, best substrate) [Nagasawa 1990]; 4-fluorobenzylcyanide + H2O -> 4-fluorophenylacetic acid + NH3 (i.e. p-fluorophenylacetonitrile, at 96% the rate of 4-chlorobenzylcyanide hydrolysis) [Nagasawa 1990]; 4-hydroxybenzylcyanide + H2O -> 4-hydroxyphenylacetic acid + NH3 (at 29% the rate of 4-chlorobenzylcyanide hydrolysis) [Nagasawa 1990]; 4-methoxybenzylcyanide + H2O -> 4-methoxyphenylacetic acid + NH3 (at 62% the rate of 4-chlorobenzylcyanide hydrolysis) [Nagasawa 1990]; 4-nitrobenzylcyanide + H2O -> 4-nitrophenylacetate + NH3 (at 45% the rate of 4-chlorobenzylcyanide hydrolysis) [Nagasawa 1990]; acrylonitrile + H2O -> propenoic acid + NH3 (at 7% the rate of 4-chlorobenzylcyanide hydrolysis) [Nagasawa 1990]; benzylcyanide + H2O -> phenylacetic acid + NH3 (at 53% the rate of 4-chlorobenzylcyanide hydrolysis) [Nagasawa 1990]; m-tolylacetonitrile + H2O -> m-tolylacetic acid + NH3 (at 32% the rate of 4-chlorobenzylcyanide hydrolysis) [Nagasawa 1990]; m-xylenedicyanide + H2O -> ? (at 2.7% the rate of 4-chlorobenzylcyanide hydrolysis) [Nagasawa 1990]; mandelonitrile + 2 H2O -> mandelic acid + NH3 (at 8% the rate of 4-chlorobenzylcyanide hydrolysis) [Nagasawa 1990]; very poor substrates (less than 1.5% the rate of 4-chlorobenzylcyanide hydrolysis) are 1,4-dichlorobenzylcyanide, 4-nitrobenzylcyanide, 2-pyridineacetonitrile, 2-phenylpropionitrile, 1-naphthylacetonitrile, diphenylacetonitrile, o-xylenedicyanide, acetonitrile (i.e. methylcyanide). No substrates are 2,6-dichlorobenzylcyanide, allylcyanide, propionitrile, aminoacetonitrile, iminodiacetonitrile, methacrylonitrile, crotonitrile, benzonitrile, 2- or 3-cyanopyridine, cyanopyrazine, 2-thiophenecarbonitrile or 2-furaneacrylonitrile [Nagasawa 1990]; o-tolylacetonitrile + H2O -> o-tolylacetic acid + NH3 (at 4% the rate of 4-chlorobenzylcyanide hydrolysis) [Nagasawa 1990]; p-tolylacetonitrile + H2O -> p-tolylacetic acid + NH3 (at 72% the rate of 4-chlorobenzylcyanide hydrolysis) [Nagasawa 1990]; (R,S)-mandelonitrile + 2 H2O -> (R)-(-)mandelic acid + NH3 [Thuku 2009]
Substrates and products in Alcaligenes faecalis: 4-aminobenzylcyanide + H2O -> 4-aminophenylacetic acid + NH3 (high activity) [Thuku 2009]; benzonitrile + 2 H2O -> benzoic acid + NH3 (low activity) [Thuku 2009]; (R,S)-mandelonitrile + 2 H2O -> (R)-(-)-mandelic acid + NH3 [He 2010]; (R,S)-mandelonitrile + 2 H2O -> (R)-mandelic acid + NH3 [Detzel 2011]; (R,S)-mandelonitrile + 2 H2O -> (R)-mandelic acid + NH3 (product: the enantiomeric excess against (R)-mandelic acid is over 99%) [Liu 2011]; 2-methoxyphenylacetonitrile + 2 H2O -> 2-methoxyphenylacetic acid + NH3 [Liu 2011]; 3-methoxyphenylacetonitrile + 2 H2O -> 3-methoxyphenylacetic acid + NH3 [Liu 2011]; 4-methoxyphenylacetonitrile + 2 H2O -> 4-methoxyphenylacetic acid + NH3 [Liu 2011]; though the enzyme exhibits activity toward both classes of aromatic and arylacetonitriles, the nitrilase shows higher activity toward the arylacetonitriles, substrate specificity and substrate docking study, overview. No activity toward aminobutytonitrile, 2,2-dimethylcyclopropyl cyanide, and 2-amino-2,3-dimethylbutanenitrile, very low activity toward 4-aminobenzonitrile and iminodiacetonitrile, overview [Liu 2011]; phenylacetonitrile + 2 H2O -> phenylacetic acid + NH3 [Liu 2011]; 4-aminoyphenylacetonitrile + H2O -> ? + NH3 [Thakur 2018]; 4-hydroxyphenylacetonitrile + H2O -> 4-hydroxyphenylacetic acid + NH3 [Thakur 2018]; mandelonitrile + H2O -> mandelic acid + NH3 [Thakur 2018]; phenylacetonitrile + 2 H2O -> phenylacetate + NH3 [Thakur 2018]
Metals and ions in Alcaligenes faecalis: does not contain one of the following elements: Be, B, Mg, Al, Si, P, S, Cs, Ti, V, Cr, Mn, Fe, Co, Ni, Cu, Zn, Se, Sr, Zr, Mo, Pd, Ag, Cd, Sn, Sb, Ba, Ta, W, Pt, Au, Hg, Pb, La or Ce [Mauger 1990]; Mg2+ (stimulates hydrolytic activity to 122%) [Liu 2011]; no effects by Ca2+ and EDTA at 5 mM [Liu 2011]
Activators (+) in Alcaligenes faecalis: 2-mercaptoethanol (activation) [Mauger 1990, Nagasawa 1990]; dithiothreitol (activation) [Mauger 1990, Nagasawa 1990]; Sodium hydrosulfide (activation) [Nagasawa 1990]
Inhibitors (-) in Alcaligenes faecalis: 2,2'-dipyridyl (weak) [Nagasawa 1990]; 3-Methyl-2-benzothiazolinone hydrazone (weak) [Nagasawa 1990]; 8-hydroxyquinoline (weak) [Nagasawa 1990]; Ag2+ (strong) [Nagasawa 1990]; ascorbic acid [Nagasawa 1990]; Cd2+ [Nagasawa 1990]; Co2+ [Nagasawa 1990]; Cu2+ (strong) [Nagasawa 1990]; D-cycloserine (weak) [Nagasawa 1990]; diethyldithiocarbamate [Nagasawa 1990]; Disodium 4,5-dihydroxy-m-benzene-disulfonate (weak) [Nagasawa 1990]; DTNB (strong) [Nagasawa 1990]; H2O2 [Nagasawa 1990]; Hg2+ (strong) [Nagasawa 1990]; hydroxylamine (weak) [Nagasawa 1990]; iodoacetate (weak) [Nagasawa 1990]; KCN (weak) [Nagasawa 1990]; L-cysteine [Nagasawa 1990]; little or no inhibition by Li+, Na+, Mg2+, Ca2+, Ba2+, Mn2+, Fe2+, Pb2+, Fe3+, Al3+, NaN3, NaF, cysteamine, aminoguanidine, L/D-penicillamine, 1,10-phenanthroline or EDTA [Nagasawa 1990]; N-ethylmaleimide [Nagasawa 1990]; Ni2+ [Nagasawa 1990]; p-chloromercuribenzoate (strong) [Nagasawa 1990]; phenylhydrazine [Nagasawa 1990]; Semicarbazide (weak) [Nagasawa 1990]; Sn2+ [Nagasawa 1990]; Urea (weak) [Nagasawa 1990]; Zn2+ [Nagasawa 1990]; Ag+ (94% inhibition at 5 mM) [Liu 2011]; Ba2+ (8% inhibition at 5 mM) [Liu 2011]; Co2+ (80% inhibition at 5 mM) [Liu 2011]; Cu2+ (84% inhibition at 5 mM) [Liu 2011]; Fe2+ (17% inhibition at 5 mM) [Liu 2011]; Fe3+ (19% inhibition at 5 mM) [Liu 2011]; Hg2+ (complete inhibition at 5 mM) [Liu 2011]; Li+ (11% inhibition at 5 mM) [Liu 2011]; Mn2+ (22% inhibition at 5 mM) [Liu 2011]; Ni2+ (83% inhibition at 5 mM) [Liu 2011]; Zn2+ (36% inhibition at 5 mM) [Liu 2011]; 4-hydroxyphenylacetic acid [Thakur 2018]
Ki in Alcaligenes faecalis: 18 mM for 4-hydroxyphenylacetic acid (pH 7.0, 30°C) [Thakur 2018]
KM in Alcaligenes faecalis: 0.009 mM for 3-Indoleacetonitrile [Nagasawa 1990]; 0.01 mM for benzylcyanide [Nagasawa 1990]; 0.015 mM for 2-Chlorobenzylcyanide [Nagasawa 1990]; 0.016 mM for 3-Thiopheneacetonitrile [Nagasawa 1990]; 0.022 mM for 4-Aminobenzylcyanide [Nagasawa 1990]; 0.023 mM for 3-tolylacetonitrile [Nagasawa 1990]; 0.065 mM for 3-Chlorobenzylcyanide [Nagasawa 1990]; 0.091 mM for 2-Thiopheneacetonitrile [Nagasawa 1990]; 0.105 mM for 4-Nitrobenzylcyanide [Nagasawa 1990]; 0.123 mM for 4-tolylacetonitrile [Nagasawa 1990]; 0.13 mM for 4-Fluorobenzylcyanide [Nagasawa 1990]; 0.333 mM for 4-Chlorobenzylcyanide [Nagasawa 1990]; 0.66 mM for acrylonitrile [Nagasawa 1990]; 4.74 mM for mandelonitrile (pH 7.5, 40°C) [Liu 2011]; 20 mM for 4-Hydroxyphenylacetonitrile (pH 7.0, 30°C) [Thakur 2018]
Specific activity in Alcaligenes faecalis: 144 µmol/min/mg [Nagasawa 1990]
Function in Alcaligenes faecalis: evolution (strain ZJUTB10 nitrilase belongs to the family of arylacetonitrilases) [Liu 2011]
Expression in Alcaligenes faecalis: up-regulated (the nitrilase activity from Alcaligenes faecalis ECU0401 increases 4.5fold when the cells are permeabilized with 0.3% (w/v) cetyltrimethylammonium bromide for 20 min at 25°C and pH 6.5) [He 2010]; up-regulated (isobutyronitrile emerges as the most appropriate inducer with a 1.2-fold enhanced nitrilase production in inducer feeding approach) [Thakur 2018]
Variants in Alcaligenes faecalis: C163G (site-directed mutagenesis) [Liu 2011]; E47Q (site-directed mutagenesis) [Liu 2011]; K129I (site-directed mutagenesis) [Liu 2011]
Subunits in Alcaligenes faecalis: hexamer (6 * 44000, Alcaligenes faecalis, SDS-PAGE, 6 * 47770, Alcaligenes faecalis, minimal value derived from amino acid composition) [Nagasawa 1990]; homotetradecamer (14 * 32000) [Thuku 2009]; x * 44200, recombinant enzyme, SDS-PAGE [Liu 2011]; homology modeling and docking, three-dimensional homology model of nitrilase, overview [Liu 2011]
Molecular weight in Alcaligenes faecalis: amino acid composition [Nagasawa 1990]; 44000 Da (6 * 44000, Alcaligenes faecalis, SDS-PAGE, 6 * 47770, Alcaligenes faecalis, minimal value derived from amino acid composition) [Nagasawa 1990]; 47770 Da (6 * 44000, Alcaligenes faecalis, SDS-PAGE, 6 * 47770, Alcaligenes faecalis, minimal value derived from amino acid composition) [Nagasawa 1990]; 260000 Da (Alcaligenes faecalis, gel filtration on Sepharose 6B) [Nagasawa 1990]; 275000 Da (Alcaligenes faecalis, gel permeation HPLC) [Nagasawa 1990]; 32000 Da (14 * 32000) [Thuku 2009]; 460000 Da [Thuku 2009]; 44200 Da (x * 44200, recombinant enzyme, SDS-PAGE) [Liu 2011]
pH optimum in Alcaligenes faecalis: 7.5 (2-thiopheneacetonitrile as substrate) [Nagasawa 1990]; 7.5 [Thuku 2009, Detzel 2011]; 7-8 [Liu 2011]
pH range in Alcaligenes faecalis: 6.4-9.4 (about half-maximal activity at pH 6.4 and 9.4, 2-thiopheneacetonitrile as substrate) [Nagasawa 1990]
Temperature optimum in Alcaligenes faecalis: 20 °C (assay at) [Mauger 1990]; 25-30 °C (assay at) [Nagasawa 1990]; 45 °C [Nagasawa 1990, Thuku 2009, Detzel 2011]; 40 °C [Liu 2011]
Temperature range in Alcaligenes faecalis: at 50°C and above, rapid loss of activity [Nagasawa 1990]; 25-65 °C (activity range, inactive above) [Liu 2011]
Thermal stability in Alcaligenes faecalis: 30 °C (and below, 30 min, stable in 10 mM potassium phosphate buffer, pH 7.5) [Nagasawa 1990]; 35 °C (30 min, in 10 mM potassium phosphate buffer, pH 7.5, 25% loss of activity) [Nagasawa 1990]; 40 °C (30 min, in 10 mM potassium phosphate buffer, pH 7.5, inactivation) [Nagasawa 1990]; 35-65 °C (purified recombinant enzyme, labile at higher temperature, half-life of 57 min at 40°C, 42 min at 45°C, and 20 min at 55°C, respectively. The activity decreases markedly above 55°C) [Liu 2011]; 40 °C (half-life: 45 h) [Thakur 2018]; 45 °C (half-life: 36 h) [Thakur 2018]; 50 °C (half-life: 13 h) [Thakur 2018]
Storage in Alcaligenes faecalis: -20°C, in 10 mM potassium phosphate buffer, pH 7, 10 mM DTT and 50% glycerol, at least 5 months [Nagasawa 1990]; 4°C, in 10 mM potassium phosphate buffer, pH 7, 10 mM DTT and 50% glycerol, at least 2 months, without glycerol 60% loss of activity within 1 week [Nagasawa 1990]; 4°C, in the presence of 60% saturated ammonium sulfate, 2 M NaCl or 30% w/v propanediol, only about 5% loss of activity within 1 week [Nagasawa 1990]; 5°C, in 0.02 M citrate buffer, pH 7-8, 10 days, about 50% loss of activity in 0.02 M Tris-HCl buffer, pH 9.3 within 10 days [Nagasawa 1990]
Organic solvents in Alcaligenes faecalis: Methanol (stable in the presence of 10% w/v methanol) [Nagasawa 1990]
Cloning in Alcaligenes faecalis: recombinant functional expression of the enzyme in the cell envelope of Escherichia coli, where it is accessible for externally added protease [Detzel 2011]; DNA and amino acid sequence determination and analysis, sequence comparison, cloning and expression as His-tagged protein in Escherichia coli strains JM109 and BL21(DE3) [Liu 2011]
Purification in Alcaligenes faecalis: recombinant His-tagged enzyme from Escherichia coli strain BL21(DE3) by nickel affinity chromatography [Liu 2011]
Application in Alcaligenes faecalis: synthesis (nitrilases are important industrial enzymes that convert nitriles directly into the corresponding carboxylic acids) [Liu 2011]; synthesis (the whole cell arylacetonitrilase of Alcaligenes faecalis MTCC 12629 is employed to develop a bioprocess for the synthesis of 4-hydroxyphenylacetic acid from 4-hydroxyphenylacetonitrile. A fed batch process designed at 500 ml with five feedings of substrate results in 150 mM product formation using 18 U/ml whole cells nitrilase (16 mg/ml dcw) at 45°C and a volumetric and catalytic productivity of 23 g/l and 4.13 g/g dcw/h) [Thakur 2018]

Protein in Pseudomonas fluorescens: DSM 7155, inducible enzyme [Layh 1998]; studied in [Kiziak 2005, Rustler 2008a, Kiziak 2007, Baum 2012, Sosedov 2015]; nitA (Q5EG61) (strain EBC191) [Kiziak 2009]; strain EBC191 [Sosedov 2010]; nitA (Q5EG61) [Sosedov 2009, Mateo 2006a, Mateo 2006b, Eppinger 2019, Brunner 2018]
Natural substrates and products in Pseudomonas fluorescens: 2-acetyloxy-2-methylphenylacetonitrile + 2 H2O -> 2-acetyloxy-2-methylphenylacetic acid + NH3 [Baum 2012]
Substrates and products in Pseudomonas fluorescens: 2-phenylpropionitrile + H2O -> 2-phenylpropionate + NH3 (low activity, 2% activity compared to phenylacetonitrile) [Layh 1998]; no activity with benzonitrile, 2-cyanotoluene, 3-cyanotoluene, 3-cyanobenzothiophene, propionitrile, butyronitrile, and valeronitrile, 2-phenylbutyronitrile is a poor substrate, enzyme is enantioselective and specific for arylacetonitriles [Layh 1998]; phenylacetonitrile + 2 H2O -> phenylacetate + NH3 (best substrate) [Layh 1998]; rac 2-(methoxy)-mandelonitrile + H2O -> (R)-2-(methoxy)-mandelic acid + (S)-2-(methoxy)-mandelic acid + NH3 (product: 10% activity compared to phenylacetonitrile, 92% of the product is the (R)-enantiomer when the overall conversion rate is 50%, at 85% overall conversion, the level of formed (R)-enantiomer is 27%) [Layh 1998]; 2 2-phenylglycinonitrile + 3 H2O -> 2-phenylglycine + 2-amino-2-phenylacetamide + NH3 (80% of the activity with mandelonitrile. 35% enantiomeric excess for S-configuration in acid formation, 10.26% of product is amide with 92% enantiomeric excess for S-configuration) [Kiziak 2005]; 2-phenylpropionitrile + 2 H2O -> 2-phenylpropionic acid + NH3 (product: 12.5% of the activity with mandelonitrile. 65% enantiomeric excess for S-configuration in acid formation, 0.25% of product is amide with 6% enantiomeric excess for R-configuration) [Kiziak 2005]; 2-phenylvaleronitrile + H2O -> 2-phenylvaleric acid + NH3 (700% of the activity with mandelonitrile) [Kiziak 2005]; 2-thiopheneacetonitrile + H2O -> 2-thiopheneacetic acid + NH3 (625% of the activity with mandelonitrile, 1.5% of product is amide) [Kiziak 2005]; 3-thiopheneacetonitrile + H2O -> 3-thiopheneacetic acid + NH3 (107% of the activity with mandelonitrile, 1.5% of product is amide) [Kiziak 2005]; indole-3-acetonitrile + H2O -> indole-3-acetic acid + NH3 (22% of the activity with mandelonitrile, 0.1% of product is amide) [Kiziak 2005]; mandelonitrile + 2 H2O -> mandelic acid + NH3 (31% enantiomeric excess for R-configuration in acid formation, 19% of product is amide with 85% enantiomeric excess for S-configuration) [Kiziak 2005]; enzyme acts as nitrilase and hydratase. relative amounts of amides formed from different nitriles increase with an increasing negative inductive effect of the substituent in 2-position. Acids and amides formed from chiral nitriles demonstrate mostly opposite enantiomeric excess [Kiziak 2005]; phenylacetonitrile + 2 H2O -> phenylacetic acid + NH3 (206% of the activity with mandelonitrile, 3.9% of product is amide) [Kiziak 2005]
Substrates and products in Pseudomonas fluorescens: valeronitrile + H2O -> valeric acid + NH3 (12.5% of the activity with mandelonitrile) [Kiziak 2005]; (S)-mandelonitrile + 2 H2O -> (S)-mandelic acid + NH3 [Rustler 2008a]; 2-phenylpropionitrile + 2 H2O -> 2-phenylpropionic acid + NH3 (product: (R)-2-phenylpropionic acid is preferentially formed) [Kiziak 2007]; mandelonitrile + 2 H2O -> mandelic acid + NH3 (product: slight preference for the formation of (R)-mandelic acid) [Kiziak 2007]; 2 (R,S)-2-phenylpropionitrile + 3 H2O NitP converts (R,S)-2-phenylpropionitrile to 2-phenylpropionic acid with a slight preference for the formation of the S enantiomer, the nitrilase converts only less than 1% of (R,S)-2-phenylpropionitrile to 2-phenylpropionamide; products: 2-phenylpropionic acid + 2-phenylpropionamide + NH3 [Kiziak 2009]; 2 (R,S)-mandelonitrile + 2 H2O NitP shows only weak enantioselectivity for the formation of (R)-mandelic acid from racemic mandelonitrile; products: (R)-mandelic acid + (S)-mandeloamide + NH3 the product ratio is about 4:1 [Kiziak 2009]; 2 (R,S)-2-phenylpropionitrile + 3 H2O -> 2-phenylpropionic acid + 2-phenylpropionamide + NH3 (deletions of 47 to 67 amino acids (aa) from the carboxy terminus of the nitrilase resulted in variant forms that demonstrated increased amide formation and an increased formation of the (R)-acids) [Sosedov 2010]; 2 (R,S)-mandelonitrile + 2 H2O -> (R)-mandelic acid + (S)-mandeloamide + NH3 [Sosedov 2010]; (S)-mandelonitrile + 2 H2O -> (S)-mandelic acid + NH3 (product: the product is 94% enantiomeric pure (S)-isomer, the formation of ca 50% (S)-mandeloamide is observed) [Sosedov 2009, Mateo 2006b]; mandelonitrile + 2 H2O -> mandelic acid + NH3 [Mateo 2006a, Baum 2012]; 2-acetyloxy-2-methylphenylacetonitrile + H2O -> 2-acetyloxy-2-methylphenylacetic acid + NH3 [Baum 2012]; 2-hydroxy-2-phenylpropionitrile + H2O -> 2-hydroxy-2-phenylpropionic acid + 2-hydroxy-2-phenylpropionamide + NH3 (i.e. acetophenone cyanohydrin; product: product ratio of about 3.4:1 for 2-hydroxy-2-phenylpropionic acid and 2-hydroxy-2-phenylpropionamide) [Baum 2012]; 2-methyl-2-phenylpropionitrile + H2O -> 2-methyl-2-phenylpropionic acid + NH3 [Baum 2012]; 2-phenylbutyronitrile + 2 H2O -> 2-phenylbutyric acid + NH3 [Baum 2012]; 2-phenylpropionitrile + 2 H2O -> 2-phenylpropionic acid + NH3 [Baum 2012]; 2-phenylvaleronitrile + 2 H2O -> 2-phenylvaleric acid + NH3 [Baum 2012]; the nitrilase from strain EBC191 hydrolyzes a wide range of arylacetonitriles, such as 2-phenylpropionitrile (2-methylphenylacetonitrile), 2-phenylbutyronitrile, or 2-phenylvaleronitrile, and also alpha-hydroxynitriles, such as mandelonitrile, with rather high specific activities. The enzyme catalyzes the reactions of nitrilase, EC 3.5.5.1, and arylacetonitrilase, EC 3.5.5.5, substrate specificity and enantioselectivity, overview. Steric hindrance with amino acid residue Tyr54 impairs the binding or conversion of sterically demanding substrates, homology modelling [Baum 2012]
Substrates and products in Pseudomonas fluorescens: (R,S)-2-phenylpropionitrile + 2 H2O -> (S)-2-phenylpropionic acid + NH3 (product: ee 66%) [Sosedov 2015]; (R,S)-mandelonitrile + 2 H2O -> (R)-mandelic acid + NH3 (product: ee 22%) [Sosedov 2015]; (R,S)-phenylglycinonitrile + H2O -> (S)-phenylglycine + phenylglycine amide + NH3 (the wild-type enzyme, the previous mainly converts (R,S)-phenylglycinonitrile to (S)-phenylglycine with a low degree of enantioselectivity (ee 42%). In addition, about 8% of phenylglycine amide with a surplus of the (S)-enantiomer (ee 75%) is formed) [Eppinger 2019]; 2-chloropropionitrile + H2O -> ? + NH3 (86% compared to the activity with 3-hexenedinitrile) [Brunner 2018]; 2-hydroxy-3-butenenitrile + H2O -> ? + NH3 (8% compared to the activity with 3-hexenedinitrile) [Brunner 2018]; 2-hydroxybutyronitrile + H2O -> ? + NH3 (3% compared to the activity with 3-hexenedinitrile) [Brunner 2018]; 2-methyl-3-butenenitrile + H2O -> ? + NH3 (3% compared to the activity with 3-hexenedinitrile) [Brunner 2018]; 2-methyleneglutarodinitrile + H2O -> ? + NH3 (11% compared to the activity with 3-hexenedinitrile. 2-Methyleneglutarodinitrile is mainly to the corresponding monocarboxylic, but also some traces of the monoamide are formed) [Brunner 2018]; 2-phenylpropionitrile + H2O -> ? + NH3 [Brunner 2018]; 3-hexenedinitrile + H2O -> ? + NH3 [Brunner 2018]; acrylonitrile + H2O -> ? + NH3 (5% compared to the activity with 3-hexenedinitrile) [Brunner 2018]; adiponitrile + H2O -> ? + NH3 (3% compared to the activity with 3-hexenedinitrile) [Brunner 2018]; allylcyanide + H2O -> ? + NH3 (12% compared to the activity with 3-hexenedinitrile) [Brunner 2018]; fumarodinitrile + H2O -> 3-cyanoacrylamide + 3-cyanoacrylic acid + NH3 (11% compared to the activity with 3-hexenedinitrile. Fumarodinitrile is converted to the monocarboxylate and the monocarboxamide in a ratio of about 65:35) [Brunner 2018]; the enzyme shows preference for unsaturated aliphatic substrates containing 5-6 carbon atoms. Increased reaction rates are also found for aliphatic nitriles carrying electron withdrawing substituents (e.g. chloro- or hydroxy-groups) close to the nitrile group. Aliphatic dinitriles are attacked only at one of the nitrile groups and with most of the tested dinitriles the monocarboxylates are detected as major products. Substrates converted with 1% less compared to the activity with 3-hexenedinitrile: 2-methylbutyronitrile, decanedinitrile, octanedinitrile, cis,trans-crotononitrile, popionitrile, isovaleronitrile, lactonitrile, butyronitrile, [Brunner 2018]
Substrates and products in Pseudomonas fluorescens: valeronitrile + H2O -> ? + NH3 (25% compared to the activity with 3-hexenedinitrile) [Brunner 2018]
Metals and ions in Pseudomonas fluorescens: enzyme does not seem to require metals for activity [Layh 1998]
Activators (+) in Pseudomonas fluorescens: 2-mercaptoethanol (1.4fold at 50 mM, 1.6fold activation at 100 mM) [Layh 1998]; phenylacetonitrile (absolutely required as growth nitrogen source substrate for induction of the enzyme, cannot be substituted by ammonia or epsilon-caprolactam) [Layh 1998]
Inhibitors (-) in Pseudomonas fluorescens: Ag+ (complete inhibition at 1 mM) [Layh 1998]; Cu2+ (complete inhibition at 1 mM) [Layh 1998]; Fe2+ (complete inhibition at 10 mM) [Layh 1998]; Fe3+ (complete inhibition at 1 mM) [Layh 1998]; no inhibition by KCN, EDTA, D-cycloserine, and Mn2+ [Layh 1998]
KM in Pseudomonas fluorescens: 0.065 mM for phenylacetonitrile (pH 7.4, 30°C) [Layh 1998]; 0.087 mM for rac 2-(methoxy)-mandelonitrile (pH 7.4, 30°C) [Layh 1998]; kinetic and chiral analysis, overview [Baum 2012]
Specific activity in Pseudomonas fluorescens: 90 µmol/min/mg (partially purified enzyme) [Layh 1998]; 1.2 µmol/min/mg (using 2-phenylpropionitrile as a substrate, at 30°C) [Kiziak 2007]; 4.25 µmol/min/mg (20°C, pH 7.5) [Mateo 2006a]
Function in Pseudomonas fluorescens: metabolism (involved in the biosynthesis of adenosylcobalamin) [Sosedov 2009, Mateo 2006a, Mateo 2006b]
Variants in Pseudomonas fluorescens: the C-terminally truncated nitrilase variants demonstrate that deletions up to about 30 amino acids do not significantly change the relevant characteristics of the enzyme, in contrast, longer C-terminal deletions of 47-67 amino acids result in significant decreases in enzyme activities and only about 10% of the activity is found compared with the wild type enzyme, deletion mutants Nit(del-C-20) and Nit(del-C-32) strongly resemble the wild type enzyme, mutants Nit(del-C-47) to Nit(del-C-67) demonstrate reduced nitrilase activities against 2-phenylpropionitrile and show a significant decreased stability of the nitrilase activity compared with the wild type enzyme, deletion mutants also show an increased formation of amide in relation to the acid formation (up to almost 10% compared to 0.2% with the wild type enzyme) [Kiziak 2007]; A165E mutant with very low activities toward (R,S)-mandelonitrile and substrate (R,S)-2-phenylpropionitrile [Kiziak 2009]; A165F the mutant enzyme converts racemic mandelonitrile and (R,S)-2-phenylpropionitrile to increased amounts of the R enantiomers of the corresponding acids [Kiziak 2009]; A165G the mutant forms 4.3% amide and thus produces significantly more amide than the wild type enzyme with the substrate (R,S)-2-phenylpropionitrile [Kiziak 2009]; A165H the mutant enzyme shows a significantly increased relative activity for mandelonitrile (compared to (R,S)-2-phenylpropionitrile) [Kiziak 2009]; A165R mutant with very low activities toward (R,S)-mandelonitrile and substrate (R,S)-2-phenylpropionitrile [Kiziak 2009]; A165W the mutant enzyme converts racemic mandelonitrile and (R,S)-2-phenylpropionitrile to increased amounts of the R enantiomers of the corresponding acids [Kiziak 2009]; A165Y the mutant enzyme converts racemic mandelonitrile and (R,S)-2-phenylpropionitrile to increased amounts of the R enantiomers of the corresponding acids [Kiziak 2009]; C164A the mutant is devoid of nitrilase activity with the substrate (R,S)-2-phenylpropionitrile [Kiziak 2009]; A114F (inactive) [Sosedov 2010]; A116C (the mutant shows activity similar to the wild type enzyme) [Sosedov 2010]; A116F (the mutant shows about 50% of wild type activity) [Sosedov 2010]; C163A (the mutation results in significantly decreased amounts of amides formed using (R,S)-mandelonitrile and (R,S)-2-phenylpropionitrile as substrates. The mutant demonstrates no significant difference in the enzyme activity compared to the wild type, but shows an extremely low degree of enantioselectivity for the formation of (R)-mandelic acid) [Sosedov 2010]
Variants in Pseudomonas fluorescens: C163N (the mutation results in significantly increased amounts of amides formed using (R,S)-mandelonitrile and (R,S)-2-phenylpropionitrile as substrates) [Sosedov 2010]; C163N/A165R (the mutant demonstrates increased amide formation capacity in comparison to the mutants carrying only single mutations) [Sosedov 2010]; C163N/W110I (the mutant enzyme forms about 100fold more 2-phenylpropionamide (in relation to the total amount of (R,S)-2-phenylpropionitrile converted) than the wild type, although the relative activity of this mutant for the conversion (R,S)-2-phenylpropionitrile to 2-phenylpropionic acid is only 4% of that observed for the wild type) [Sosedov 2010]; C163Q (the mutation results in significantly increased amounts of amides formed using (R,S)-mandelonitrile and (R,S)-2-phenylpropionitrile as substrates) [Sosedov 2010]; C163S (the mutation results in significantly decreased amounts of amides formed using (R,S)-mandelonitrile and (R,S)-2-phenylpropionitrile as substrates. The mutant demonstrates no significant difference in the enzyme activity compared to the wild type, but shows an extremely low degree of enantioselectivity for the formation of (R)-mandelic acid) [Sosedov 2010]; G109F (inactive) [Sosedov 2010]; I117F (the mutant shows about 50% of wild type activity) [Sosedov 2010]; L111F (the mutant shows about 50% of wild type activity) [Sosedov 2010]; L113F (the mutant shows activity similar to the wild type enzyme) [Sosedov 2010]; W110F (the mutant shows activity similar to the wild type enzyme) [Sosedov 2010]; Tyr54C (the mutant shows wild type activity but forms significantly decreased relative amounts of atrolactamide from 2-hydroxy-2-phenylpropionitrile) [Baum 2012]; Tyr54P (the mutant shows wild type activity but forms significantly decreased relative amounts of atrolactamide from 2-hydroxy-2-phenylpropionitrile) [Baum 2012]; Tyr54V (the mutant shows wild type activity but forms significantly decreased relative amounts of atrolactamide from 2-hydroxy-2-phenylpropionitrile) [Baum 2012]; Y54A (the mutant shows wild type activity but forms significantly decreased relative amounts of atrolactamide from 2-hydroxy-2-phenylpropionitrile) [Baum 2012]; Y54F (the mutant shows wild type activity but forms significantly decreased relative amounts of atrolactamide from 2-hydroxy-2-phenylpropionitrile) [Baum 2012]; Y54H (the mutant shows wild type activity but forms significantly decreased relative amounts of atrolactamide from 2-hydroxy-2-phenylpropionitrile) [Baum 2012]

References:
[Mauger 1990] Mauger, J.; Nagasawa, T.; Yamada, H. Occurrence of a novel nitrilase, arylacetonitrilase, in Alcaligenes faecalis JM3 (1990), Arch. Microbiol., 155, 1-6.
[Nagasawa 1990] Nagasawa, T.; Mauger, J.; Yamada, H. A novel nitrilase, arylacetonitrilase, of Alcaligenes faecalis JM3. Purification and characterization (1990), Eur. J. Biochem., 194, 765-772.
[Layh 1998] Layh, N.; Parratt, J.; Willetts, A. Characterization and partial purification of an enantioselective arylacetonitrilase from Pseudomonas fluorescens DSM 7155 (1998), J. Mol. Catal. B, 5, 467-474.
[Kiziak 2005] Kiziak, C.; Conradt, D.; Stolz, A.; Mattes, R.; Klein, J. Nitrilase from Pseudomonas fluorescens EBC191: cloning and heterologous expression of the gene and biochemical characterization of the recombinant enzyme (2005), Microbiology, 151, 3639-3648.
[Rustler 2008a] Rustler, S.; Motejadded, H.; Altenbuchner, J.; Stolz, A. Simultaneous expression of an arylacetonitrilase from Pseudomonas fluorescens and a (S)-oxynitrilase from Manihot esculenta in Pichia pastoris for the synthesis of (S)-mandelic acid (2008), Appl. Microbiol. Biotechnol., 80, 87-97.
[Kiziak 2007] Kiziak, C.; Klein, J.; Stolz, A. Influence of different carboxy-terminal mutations on the substrate-, reaction- and enantiospecificity of the arylacetonitrilase from Pseudomonas fluorescens EBC191 (2007), Protein Eng. Des. Sel., 20, 385-396.
[Kiziak 2009] Kiziak, C.; Stolz, A. Identification of amino acid residues responsible for the enantioselectivity and amide formation capacity of the arylacetonitrilase from Pseudomonas fluorescens EBC191 (2009), Appl. Environ. Microbiol., 75, 5592-5599.
[Sosedov 2010] Sosedov, O.; Baum, S.; Buerger, S.; Matzer, K.; Kiziak, C.; Stolz, A. Construction and application of variants of the Pseudomonas fluorescens EBC191 arylacetonitrilase for increased production of acids or amides (2010), Appl. Environ. Microbiol., 76, 3668-3674.
[Thuku 2009] Thuku, R.; Brady, D.; Benedik, M.; Sewell, B. Microbial nitrilases: Versatile, spiral forming, industrial enzymes (2009), J. Appl. Microbiol., 106, 703-727.
[He 2010] He, Y.C.; Zhang, Z.J.; Xu, J.H.; Liu, Y.Y. Biocatalytic synthesis of (R)-(-)-mandelic acid from racemic mandelonitrile by cetyltrimethylammonium bromide-permeabilized cells of Alcaligenes faecalis ECU0401 (2010), J. Ind. Microbiol. Biotechnol., 37, 741-750.
[Sosedov 2009] Sosedov, O.; Matzer, K.; Buerger, S.; Kiziak, C.; Baum, S.; Altenbuchner, J.; Chmura, A.; van Rantwijk, F.; Stolz, A. Synthesis of enantiomerically pure (S)-mandelic acid using anoxynitrilasenitrilase bienzymatic cascade: a nitrilase surprisingly shows nitrile hydratase activity (2009), Adv. Synth. Catal., 351, 1531 - 1538.
[Mateo 2006a] Mateo, C.; Fernandes, B.; van Rantwijk, F.; Stolz, A.; Sheldon, R.A. Stabilisation of oxygen-labile nitrilases via co-aggregation with poly(ethyleneimine) (2006), J. Mol. Catal. B, 38, 154-157.
[Mateo 2006b] Mateo, C.; Chmura, A.; Rustler, S.; van Rantwijk, F.; Stolz, A.; Sheldon, R.A. Synthesis of enantiomerically pure (S)-mandelic acid using anoxynitrilasenitrilase bienzymatic cascade: a nitrilase surprisingly shows nitrile hydratase activity (2006), Tetrahedron Asymmetry, 17, 320-323.
[Baum 2012] Baum, S.; Williamson, D.S.; Sewell, T.; Stolz, A. Conversion of sterically demanding alpha,alpha-disubstituted phenylacetonitriles by the arylacetonitrilase from Pseudomonas fluorescens EBC191 (2012), Appl. Environ. Microbiol., 78, 48-57.
[Detzel 2011] Detzel, C.; Maas, R.; Jose, J. Autodisplay of nitrilase from Alcaligenes faecalis in E. coli yields a whole cell biocatalyst for the synthesis of enantiomerically pure (R)-mandelic Acid (2011), ChemCatChem, 3, 719-725.
[Liu 2011] Liu, Z.Q.; Dong, L.Z.; Cheng, F.; Xue, Y.P.; Wang, Y.S.; Ding, J.N.; Zheng, Y.G.; Shen, Y.C. Gene cloning, expression, and characterization of a nitrilase from Alcaligenes faecalis ZJUTB10 (2011), J. Agric. Food Chem., 59, 11560-11570.
[Sosedov 2015] Sosedov, O.; Stolz, A. Improvement of the amides forming capacity of the arylacetonitrilase from Pseudomonas fluorescens EBC191 by site-directed mutagenesis (2015), Appl. Microbiol. Biotechnol., 99, 2623-2635.
[Eppinger 2019] Eppinger, E.; Stolz, A. Conversion of phenylglycinonitrile by recombinant Escherichia coli cells synthesizing variants of the arylacetonitrilase from Pseudomonas fluorescens EBC191 (2019), Appl. Microbiol. Biotechnol., 103, 6737-6746 .
[Thakur 2018] Thakur, N.; Kumar, V.; Thakur, S.; Sharma, N.; Sheeta, S.; Bhalla, T. Biotransformation of 4-hydroxyphenylacetonitrile to 4-hydroxyphenylacetic acid using whole cell arylacetonitrilase of Alcaligenes faecalis MTCC 12629 (2018), Proc. Biochem., 73, 117-123 .
[Brunner 2018] Brunner, S.; Eppinger, E.; Fischer, S.; Groening, J.; Stolz, A. Conversion of aliphatic nitriles by the arylacetonitrilase from Pseudomonas fluorescens EBC191 (2018), World J. Microbiol. Biotechnol., 34, 91 .